# 2-Acyl-sn-glycerol 3-phosphate
KEGG compound C03974

## Properties
* Formula: C4H8O7PR

## Reactions
* Acyl-CoA + 2-Acyl-sn-glycerol 3-phosphate <=> CoA + Phosphatidate (R02242, EC 2.3.1.52)
* ATP + 2-Acylglycerol <=> ADP + 2-Acyl-sn-glycerol 3-phosphate (R02758, EC 2.7.1.94)
* sn-Glycerol 3-phosphate + Acyl-CoA <=> 2-Acyl-sn-glycerol 3-phosphate + CoA (R06872, EC 2.3.1.198)
* Phosphatidate + H2O <=> 2-Acyl-sn-glycerol 3-phosphate + Fatty acid (R12796, EC 3.1.1.118)

## Pathways
* Glycerophospholipid metabolism (map00564)
* Biosynthesis of secondary metabolites (map01110)

## Classification
* Lipids > GP  Glycerophospholipids > GP10 Glycerophosphates > GP1005 Monoacylglycerophosphates

## Comment
* Generic compound in reaction hierarchy

## Cross-references
* PubChem: 6693
